Snaclec lebecetin subunit beta (UniProt P84037, HMDBP13438)

Organism: Macrovipera lebetinus
Specific function: Binds to the platelet GPIb/IX/V receptor system and inhibits ristocetin-induced platelet aggregation in human platelet-rich plasma. Strongly inhibits platelet aggregation induced by ADP, calcium ionophore, thrombin and collagen. Does not inhibit U46619-induced platelet aggregation.

Associated metabolites:
Calcium ionophore

Gene Ontology:
Cellular component: extracellular region
Molecular function: toxin activity

References:
PMID 14499586